Phospholipid metabolism in Dehalococcoides mccartyi (strain ATCC BAA-2100 / JCM 16839 / KCTC 5957 / BAV1)

Class: Lipid metabolism

Member: Phosphate acyltransferase, gene plsX (DehaBAV1_0519), UniProt A5FRR6, EC 2.3.1.274
  a fatty acyl-[ACP] + phosphate = an acyl phosphate + holo-[ACP] [RHEA:42292]
  Location: Cytoplasm
  Evidence for the pathway: by sequence model
